Acetaminophen (part 17 of 20)
Mus musculus, Comparative Toxicogenomics Database, MeSH D000082

- lophirone C inhibits the reaction [Acetaminophen results in increased bilirubin transport], in Serum (PMID 29697884)
- lophirone C inhibits the reaction [[Acetaminophen results in increased bilirubin transport] which results in increased abundance of Bilirubin], in Serum (PMID 29697884)
- Rosiglitazone inhibits the reaction [Acetaminophen results in increased bilirubin transport], in Liver (PMID 27866976)
- Rosiglitazone inhibits the reaction [[Acetaminophen results in increased bilirubin transport] which results in increased secretion of Bilirubin], in Serum (PMID 27866976)
- Acetaminophen affects blood coagulation, fibrin clot formation, in Liver (PMID 22507835)
- SERPINE1 gene mutant form promotes the reaction [Acetaminophen affects blood coagulation, fibrin clot formation], in Liver (PMID 22507835)
- Acetaminophen results in decreased bone growth, in Femur (PMID 37741353)
- Acetaminophen results in increased calcium-dependent cysteine-type endopeptidase activity, in Liver (PMID 35713544)
- acetylleucyl-leucyl-norleucinal inhibits the reaction [Acetaminophen results in increased calcium-dependent cysteine-type endopeptidase activity], in Liver (PMID 35713544)
- Acetaminophen results in increased cell-cell signaling via exosome, in Hep G2 Cells (PMID 30375433)
- Acetaminophen results in increased cell-cell signaling via exosome, in Hepatocytes, Cells, Cultured (PMID 30375433)
- [Acetaminophen results in increased cell-cell signaling via exosome] which results in decreased cell growth, in Hepatocytes, Cells, Cultured (PMID 30375433)
- [Acetaminophen results in increased cell-cell signaling via exosome] which results in decreased cell growth, in Hep G2 Cells (PMID 30375433)
- [Acetaminophen results in increased cell-cell signaling via exosome] which results in decreased cell growth, in Liver, Cell Line, Tumor (PMID 30375433)
- [Acetaminophen results in increased cell-cell signaling via exosome] which results in increased activity of and results in increased cleavage of CASP3 protein, in Hepatocytes, Cells, Cultured (PMID 30375433)
- [Acetaminophen results in increased cell-cell signaling via exosome] which results in increased activity of and results in increased cleavage of CASP3 protein, in Liver (PMID 30375433)
- [Acetaminophen results in increased cell-cell signaling via exosome] which results in increased activity of and results in increased cleavage of CASP9 protein, in Hepatocytes, Cells, Cultured (PMID 30375433)
- [Acetaminophen results in increased cell-cell signaling via exosome] which results in increased activity of CASP9 protein, in Liver (PMID 30375433)
- [Acetaminophen results in increased cell-cell signaling via exosome] which results in increased expression of BAX protein, in Hepatocytes, Cells, Cultured (PMID 30375433)
- [Acetaminophen results in increased cell-cell signaling via exosome] which results in increased expression of BAX protein, in Liver (PMID 30375433)
- [Acetaminophen results in increased cell-cell signaling via exosome] which results in increased expression of CASP3 mRNA, in Hepatocytes, Cells, Cultured (PMID 30375433)
- [Acetaminophen results in increased cell-cell signaling via exosome] which results in increased expression of CASP9 mRNA, in Hepatocytes, Cells, Cultured (PMID 30375433)
- [Acetaminophen results in increased cell-cell signaling via exosome] which results in increased expression of IL1B protein, in Liver (PMID 30375433)
- [Acetaminophen results in increased cell-cell signaling via exosome] which results in increased expression of NOS2 protein, in Hepatocytes, Cells, Cultured (PMID 30375433)
- [Acetaminophen results in increased cell-cell signaling via exosome] which results in increased expression of TNF mRNA, in Hepatocytes, Cells, Cultured (PMID 30375433)
- [Acetaminophen results in increased cell-cell signaling via exosome] which results in increased expression of TNF protein, in Liver (PMID 30375433)
- [Acetaminophen results in increased cell-cell signaling via exosome] which results in increased phosphorylation of MAPK8 protein, in Hepatocytes, Cells, Cultured (PMID 30375433)
- [Acetaminophen results in increased cell-cell signaling via exosome] which results in increased phosphorylation of MAPK8 protein, in Liver (PMID 30375433)
- [Acetaminophen results in increased cell-cell signaling via exosome] which results in increased protein phosphorylation, in Hepatocytes, Cells, Cultured (PMID 30375433)
- [Acetaminophen results in increased cell-cell signaling via exosome] which results in increased reactive oxygen species biosynthetic process, in Hepatocytes, Cells, Cultured (PMID 30375433)
- [Acetaminophen results in increased cell-cell signaling via exosome] which results in increased reactive oxygen species biosynthetic process, in Plasma (PMID 30375433)
- Acetaminophen results in increased cell death, in Hepatocytes, Cells, Cultured (PMID 12085349, 1957310, 27530964)
- Acetaminophen results in increased cell death, in Liver (PMID 29943110)
- Acetaminophen results in increased cell death, in Liver, Cell Line, Transformed (PMID 34390818)
- Acetylcysteine inhibits the reaction [Acetaminophen results in increased cell death], in Liver, Cell Line, Transformed (PMID 34390818)
- GADD45B protein affects the reaction [NR0B2 protein affects the reaction [Acetaminophen results in increased cell death]], in Liver (PMID 29943110)
- [NQO1 gene mutant form results in increased susceptibility to Acetaminophen] which results in increased cell death, in Liver (PMID 25224400)
- [NQO1 gene mutant form results in increased susceptibility to Acetaminophen] which results in increased cell death, in Hepatocytes, Cells, Cultured (PMID 25224400)
- NR0B2 protein affects the reaction [Acetaminophen results in increased cell death], in Liver (PMID 29943110)
- NR0B2 protein affects the reaction [Acetaminophen results in increased cell death], in Hepatocytes, Cells, Cultured (PMID 29943110)
- PTGES2 protein affects the reaction [Acetaminophen results in increased cell death], in Hepatocytes, Cells, Cultured (PMID 31444509)
- 5-dimethylamiloride inhibits the reaction [[Acetaminophen results in increased extracellular exosome biogenesis] which results in decreased cell growth], in Hepatocytes, Cells, Cultured (PMID 30375433)
- Acetaminophen results in decreased cell growth, in Hepatocytes (PMID 30287234)
- [Acetaminophen results in increased extracellular exosome biogenesis] which results in decreased cell growth, in Hepatocytes, Cells, Cultured (PMID 30375433)
- GW 4869 inhibits the reaction [[Acetaminophen results in increased extracellular exosome biogenesis] which results in decreased cell growth], in Hepatocytes, Cells, Cultured (PMID 30375433)
- Phloretin inhibits the reaction [Acetaminophen results in decreased cell growth], in Hepatocytes, Cells, Cultured (PMID 30287234)
- Acetaminophen results in decreased cell population proliferation, in Hepatocytes (PMID 20644519, 29174983)
- Acetaminophen results in decreased cell population proliferation, in Mouse Embryonic Stem Cells (PMID 26732887)
- Acetaminophen results in increased cell population proliferation, in Liver (PMID 32045647)
- IL1RN protein inhibits the reaction [Acetaminophen results in decreased cell population proliferation], in Hepatocytes (PMID 20644519)
- [Acetaminophen co-treated with Carbon Tetrachloride] affects cell redox homeostasis, in Liver (PMID 29873576)
- Acetaminophen results in decreased cell redox homeostasis, in Liver (PMID 36928416, 39952301)
- magnolin inhibits the reaction [Acetaminophen results in decreased cell redox homeostasis], in Liver (PMID 39952301)
- Acetaminophen results in decreased cellular iron ion homeostasis, in Hepatocytes, Cell Line, Tumor (PMID 34401974)
- [Acetaminophen results in decreased cellular iron ion homeostasis] which results in increased abundance of Iron, in Hepatocytes, Cell Line, Tumor (PMID 34401974)
- ferrostatin-1 inhibits the reaction [Acetaminophen results in decreased cellular iron ion homeostasis], in Hepatocytes, Cell Line, Tumor (PMID 34401974)
- ferrostatin-1 inhibits the reaction [[Acetaminophen results in decreased cellular iron ion homeostasis] which results in increased abundance of Iron], in Hepatocytes, Cell Line, Tumor (PMID 34401974)
- Membrane Transport Modulators inhibits the reaction [Acetaminophen results in decreased cellular iron ion homeostasis], in Hepatocytes, Cell Line, Tumor (PMID 34401974)
- Membrane Transport Modulators inhibits the reaction [[Acetaminophen results in decreased cellular iron ion homeostasis] which results in increased abundance of Iron], in Hepatocytes, Cell Line, Tumor (PMID 34401974)
- Acetaminophen results in decreased cellular metabolic process, in Hepatocytes, Cells, Cultured (PMID 31697998)
- Acetaminophen results in decreased cellular metabolic process, in Hepatocytes, Cell Line, Transformed (PMID 39827450)
- amlexanox inhibits the reaction [Acetaminophen results in decreased cellular metabolic process], in Hepatocytes, Cells, Cultured (PMID 31697998)
- Acetaminophen results in increased cellular response to DNA damage stimulus, in Liver (PMID 27773698, 28209544, 29777724)
- Acetaminophen results in increased cellular response to DNA damage stimulus, in Liver, Cell Nucleus (PMID 29739258)
- Fomepizole inhibits the reaction [Acetaminophen results in increased cellular response to DNA damage stimulus], in Liver, Cell Nucleus (PMID 29739258)
- GADD45B protein affects the reaction [NR0B2 protein affects the reaction [Acetaminophen results in increased cellular response to DNA damage stimulus]], in Liver (PMID 29943110)
- NR0B2 protein affects the reaction [Acetaminophen results in increased cellular response to DNA damage stimulus], in Liver (PMID 29943110)
- PDK4 protein affects the reaction [Acetaminophen results in increased cellular response to DNA damage stimulus], in Liver (PMID 31809757)
- SESN2 protein inhibits the reaction [Acetaminophen results in increased cellular response to DNA damage stimulus], in Liver (PMID 28209544)
- Acetaminophen affects cognition (PMID 35391823)
- Acetaminophen results in increased collagen biosynthetic process, in Liver (PMID 28286204)
- Acetaminophen results in increased collagen biosynthetic process, in Serum (PMID 28286204)
- EGR1 protein affects the reaction [Acetaminophen results in increased collagen biosynthetic process], in Serum (PMID 28286204)
- Acetaminophen affects complement activation, in Plasma (PMID 22319198)
- Acetaminophen affects creatinine metabolic process, in Serum (PMID 15669031)
- Acetaminophen results in decreased creatinine metabolic process, in Serum (PMID 30099449, 35243748)
- [Acetaminophen results in decreased creatinine metabolic process] which results in increased abundance of Creatinine, in Serum (PMID 30099449, 35243748)
- Mesna inhibits the reaction [Acetaminophen affects creatinine metabolic process], in Serum (PMID 15669031)
- NFE2L2 gene mutant form inhibits the reaction [tanshinone inhibits the reaction [Acetaminophen results in decreased creatinine metabolic process]], in Serum (PMID 35243748)
- NFE2L2 gene mutant form inhibits the reaction [tanshinone inhibits the reaction [[Acetaminophen results in decreased creatinine metabolic process] which results in increased abundance of Creatinine]], in Serum (PMID 35243748)
- NFE2L2 gene mutant form promotes the reaction [Acetaminophen results in decreased creatinine metabolic process], in Serum (PMID 35243748)
- NFE2L2 gene mutant form promotes the reaction [[Acetaminophen results in decreased creatinine metabolic process] which results in increased abundance of Creatinine], in Serum (PMID 35243748)
- Rotenone inhibits the reaction [Acetaminophen results in decreased creatinine metabolic process], in Serum (PMID 30099449)
- Rotenone inhibits the reaction [[Acetaminophen results in decreased creatinine metabolic process] which results in increased abundance of Creatinine], in Serum (PMID 30099449)
- tanshinone inhibits the reaction [Acetaminophen results in decreased creatinine metabolic process], in Serum (PMID 35243748)
- tanshinone inhibits the reaction [[Acetaminophen results in decreased creatinine metabolic process] which results in increased abundance of Creatinine], in Serum (PMID 35243748)
- Acetaminophen results in decreased cytochrome-c oxidase activity, in Liver, Mitochondria (PMID 28827156)
- (4-(((2-(3-fluoro-4-(trifluoromethyl)phenyl)-4-methyl-1,3-thiazol-5-yl)methyl)sulfanyl)-2-methylphenoxy)acetic acid inhibits the reaction [Acetaminophen results in increased detection of oxidative stress], in Liver (PMID 39617257)
- (4-(((2-(3-fluoro-4-(trifluoromethyl)phenyl)-4-methyl-1,3-thiazol-5-yl)methyl)sulfanyl)-2-methylphenoxy)acetic acid inhibits the reaction [[Acetaminophen results in increased detection of oxidative stress] which results in increased abundance of Malondialdehyde], in Liver (PMID 39617257)
- Acetaminophen results in increased detection of oxidative stress, in Liver (PMID 34390818, 36126895, 39617257)
- Acetaminophen results in increased detection of oxidative stress, in Brain (PMID 37491939)
- [Acetaminophen results in increased detection of oxidative stress] which results in decreased abundance of Glutathione, in Brain (PMID 37491939)
- [Acetaminophen results in increased detection of oxidative stress] which results in increased abundance of 8-Hydroxy-2'-Deoxyguanosine, in Liver (PMID 34390818)
- [Acetaminophen results in increased detection of oxidative stress] which results in increased abundance of Malondialdehyde, in Liver (PMID 39617257)
- [Acetaminophen results in increased detection of oxidative stress] which results in increased abundance of Reactive Oxygen Species, in Brain (PMID 37491939)
- [Acetaminophen results in increased detection of oxidative stress] which results in increased abundance of Thiobarbituric Acid Reactive Substances, in Brain (PMID 37491939)
- [Acetaminophen results in increased detection of oxidative stress] which results in increased protein oxidation, in Brain (PMID 37491939)
- CAT protein affects the reaction [[Acetaminophen results in increased detection of oxidative stress] which results in increased abundance of 8-Hydroxy-2'-Deoxyguanosine], in Liver (PMID 34390818)
- Ketamine inhibits the reaction [Acetaminophen results in increased detection of oxidative stress], in Brain (PMID 37491939)
- Ketamine inhibits the reaction [[Acetaminophen results in increased detection of oxidative stress] which results in decreased abundance of Glutathione], in Brain (PMID 37491939)
- Ketamine inhibits the reaction [[Acetaminophen results in increased detection of oxidative stress] which results in increased abundance of Reactive Oxygen Species], in Brain (PMID 37491939)
- Ketamine inhibits the reaction [[Acetaminophen results in increased detection of oxidative stress] which results in increased abundance of Thiobarbituric Acid Reactive Substances], in Brain (PMID 37491939)
- Ketamine inhibits the reaction [[Acetaminophen results in increased detection of oxidative stress] which results in increased protein oxidation], in Brain (PMID 37491939)
- sappanone A inhibits the reaction [Acetaminophen results in increased detection of oxidative stress], in Liver (PMID 36126895)
- Acetaminophen affects dopamine metabolic process, in Placenta (PMID 39032760)
- [Acetaminophen affects dopamine metabolic process] which results in decreased abundance of Dopamine, in Placenta (PMID 39032760)
- 5-dimethylamiloride inhibits the reaction [Acetaminophen results in increased extracellular exosome biogenesis], in Hepatocytes, Cells, Cultured (PMID 30375433)
- 5-dimethylamiloride inhibits the reaction [[Acetaminophen results in increased extracellular exosome biogenesis] which results in increased expression of TNF protein], in Hepatocytes, Cells, Cultured (PMID 30375433)
- Acetaminophen results in increased extracellular exosome biogenesis, in Plasma (PMID 30375433)
- Acetaminophen results in increased extracellular exosome biogenesis, in Hepatocytes, Cells, Cultured (PMID 30375433)
- [Acetaminophen results in increased extracellular exosome biogenesis] which results in increased expression of TNF protein, in Hepatocytes, Cells, Cultured (PMID 30375433)
- GW 4869 inhibits the reaction [Acetaminophen results in increased extracellular exosome biogenesis], in Hepatocytes, Cells, Cultured (PMID 30375433)
- GW 4869 inhibits the reaction [[Acetaminophen results in increased extracellular exosome biogenesis] which results in increased expression of TNF protein], in Hepatocytes, Cells, Cultured (PMID 30375433)
- Acetaminophen results in increased extracellular vesicle biogenesis, in Serum (PMID 30447259)
- Acetaminophen results in increased extracellular vesicle biogenesis, in Liver, Hepatocytes, Cells, Cultured (PMID 30447259)
- Acetaminophen results in decreased fatty acid oxidation, in Hepatocytes, Cell Line, Tumor (PMID 34401974)
- Acetaminophen results in increased ferroptosis, in Hepatocytes, Cell Line, Tumor (PMID 34401974)
- Acetaminophen results in increased ferroptosis, in Liver, Hepatocytes, Cells, Cultured (PMID 34401974)
- Acetaminophen results in increased ferroptosis, in Liver (PMID 34401974)
- ferrostatin-1 inhibits the reaction [Acetaminophen results in increased ferroptosis], in Liver, Hepatocytes, Cells, Cultured (PMID 34401974)
- ferrostatin-1 inhibits the reaction [Acetaminophen results in increased ferroptosis], in Hepatocytes, Cell Line, Tumor (PMID 34401974)
- Membrane Transport Modulators inhibits the reaction [Acetaminophen results in increased ferroptosis], in Hepatocytes, Cell Line, Tumor (PMID 34401974)
- Membrane Transport Modulators inhibits the reaction [Acetaminophen results in increased ferroptosis], in Liver, Hepatocytes, Cells, Cultured (PMID 34401974)
- Membrane Transport Modulators inhibits the reaction [Acetaminophen results in increased ferroptosis], in Liver (PMID 34401974)
- Acetaminophen results in decreased germ cell development, in Ovary (PMID 26732887)
- Acetaminophen affects glutathione biosynthetic process, in Liver (PMID 31967706)
- [Acetaminophen affects glutathione biosynthetic process] which results in decreased abundance of Glutathione, in Liver (PMID 31967706)
- Acetaminophen affects the reaction [[PTGES2 protein affects glutathione biosynthetic process] which affects the abundance of Glutathione], in Liver (PMID 31444509)
- Acetaminophen results in decreased glutathione biosynthetic process, in Liver (PMID 15669031, 24007882, 24440347)
- Acetaminophen results in decreased glutathione biosynthetic process, in Kidney (PMID 15669031)
- Acetaminophen results in decreased glutathione biosynthetic process, in Liver, Mitochondria (PMID 26602168)
- [Acetaminophen results in decreased glutathione biosynthetic process] which results in decreased abundance of Glutathione, in Liver (PMID 31444509, 31809757)
- [Acetaminophen results in decreased glutathione biosynthetic process] which results in decreased abundance of Glutathione Disulfide, in Liver (PMID 31809757)
- Acetylcysteine inhibits the reaction [Acetaminophen results in decreased glutathione biosynthetic process], in Liver (PMID 30423402)
- allyl methyl disulfide inhibits the reaction [Acetaminophen results in decreased glutathione biosynthetic process], in Liver (PMID 26969520)
- [amlexanox co-treated with Acetaminophen] affects glutathione biosynthetic process, in Hepatocytes, Cells, Cultured (PMID 31697998)
- [[amlexanox co-treated with Acetaminophen] affects glutathione biosynthetic process] which affects the abundance of Glutathione, in Hepatocytes, Cells, Cultured (PMID 31697998)
- [amlexanox co-treated with Acetaminophen] results in increased glutathione biosynthetic process, in Liver (PMID 31697998)
- [[amlexanox co-treated with Acetaminophen] results in increased glutathione biosynthetic process] which results in increased abundance of Glutathione, in Liver (PMID 31697998)
- Buthionine Sulfoximine inhibits the reaction [necrostatin-1 inhibits the reaction [Acetaminophen results in decreased glutathione biosynthetic process]], in Liver (PMID 24440347)
- carfilzomib inhibits the reaction [Acetaminophen results in decreased glutathione biosynthetic process], in Liver (PMID 27900802)
- celastrol inhibits the reaction [Acetaminophen results in decreased glutathione biosynthetic process], in Liver (PMID 28435131)
- Cholic Acid affects the reaction [Acetaminophen results in decreased glutathione biosynthetic process], in Liver (PMID 24007882)
- [coomassie Brilliant Blue co-treated with celastrol] inhibits the reaction [Acetaminophen results in decreased glutathione biosynthetic process], in Liver (PMID 28435131)
- [CTH gene mutant form results in increased susceptibility to Acetaminophen] which results in decreased glutathione biosynthetic process, in Liver (PMID 25499718)
- Curcumin inhibits the reaction [Acetaminophen results in decreased glutathione biosynthetic process], in Liver (PMID 30423402)
- Curcumin metabolite inhibits the reaction [Acetaminophen results in decreased glutathione biosynthetic process], in Liver (PMID 30423402)
- GJA1 protein affects the reaction [Acetaminophen results in decreased glutathione biosynthetic process], in Liver (PMID 26912412)
- Guanabenz inhibits the reaction [Acetaminophen results in decreased glutathione biosynthetic process], in Liver (PMID 31524377)
- hyperoside inhibits the reaction [Acetaminophen results in decreased glutathione biosynthetic process], in Liver (PMID 26772156)
- Irbesartan inhibits the reaction [[Acetaminophen affects glutathione biosynthetic process] which results in decreased abundance of Glutathione], in Liver (PMID 31967706)
- Mesna inhibits the reaction [Acetaminophen results in decreased glutathione biosynthetic process], in Liver (PMID 15669031)
- Mesna inhibits the reaction [Acetaminophen results in decreased glutathione biosynthetic process], in Kidney (PMID 15669031)
- N-Acetylcysteinamide inhibits the reaction [Acetaminophen results in decreased glutathione biosynthetic process], in Liver, Mitochondria (PMID 26602168)
- necrostatin-1 inhibits the reaction [Acetaminophen results in decreased glutathione biosynthetic process], in Liver (PMID 24440347)
- PANX1 protein modified form inhibits the reaction [Acetaminophen results in decreased glutathione biosynthetic process], in Liver (PMID 27826632)
- PDK4 protein affects the reaction [[Acetaminophen results in decreased glutathione biosynthetic process] which results in decreased abundance of Glutathione], in Liver (PMID 31809757)
- PDK4 protein affects the reaction [[Acetaminophen results in decreased glutathione biosynthetic process] which results in decreased abundance of Glutathione Disulfide], in Liver (PMID 31809757)
- PTGES2 protein affects the reaction [[Acetaminophen results in decreased glutathione biosynthetic process] which results in decreased abundance of Glutathione], in Liver (PMID 31444509)
- SB 657510 inhibits the reaction [Acetaminophen results in decreased glutathione biosynthetic process], in Liver (PMID 26176337)
- schisandrol A inhibits the reaction [Acetaminophen results in decreased glutathione biosynthetic process], in Liver (PMID 25753323)
- schizandrer A inhibits the reaction [Acetaminophen results in decreased glutathione biosynthetic process], in Liver (PMID 25753323)
- schizandrin B inhibits the reaction [Acetaminophen results in decreased glutathione biosynthetic process], in Liver (PMID 25753323)
- schizandrin C inhibits the reaction [Acetaminophen results in decreased glutathione biosynthetic process], in Liver (PMID 25753323)
- schizandrol B inhibits the reaction [Acetaminophen results in decreased glutathione biosynthetic process], in Liver (PMID 25753323)
- SESN2 protein inhibits the reaction [Acetaminophen results in decreased glutathione biosynthetic process], in Liver (PMID 28209544)
- sodium boranocarbonate inhibits the reaction [Acetaminophen results in decreased glutathione biosynthetic process], in Liver (PMID 30273691)
- tetrahydrocurcumin inhibits the reaction [Acetaminophen results in decreased glutathione biosynthetic process], in Liver (PMID 30423402)
- Acetaminophen results in decreased glutathione derivative biosynthetic process, in Liver (PMID 27866976)
- Rosiglitazone inhibits the reaction [Acetaminophen results in decreased glutathione derivative biosynthetic process], in Liver (PMID 27866976)
- 1-aminobenzotriazole inhibits the reaction [[Acetaminophen affects glutathione metabolic process] which results in decreased abundance of Glutathione], in Liver (PMID 38825056)
- 3-(4-hydroxyphenyl)-4,5-dihydro-5-isoxazoleacetic acid methyl ester inhibits the reaction [Acetaminophen results in increased glutathione metabolic process], in Liver (PMID 33370591)
- 3-(4-hydroxyphenyl)-4,5-dihydro-5-isoxazoleacetic acid methyl ester inhibits the reaction [[Acetaminophen results in increased glutathione metabolic process] which results in decreased abundance of Glutathione], in Liver (PMID 33370591)
- AADAC protein affects the reaction [[Acetaminophen affects glutathione metabolic process] which results in decreased abundance of Glutathione], in Liver (PMID 39367970)
- AADAC protein affects the reaction [[Acetaminophen affects glutathione metabolic process] which results in increased abundance of Glutathione Disulfide], in Liver (PMID 39367970)
- Acetaminophen affects glutathione metabolic process, in Liver (PMID 23333575, 27002509, 27161652)
- Acetaminophen affects glutathione metabolic process, in Blood (PMID 23333575)
- Acetaminophen affects glutathione metabolic process, in Hepatocytes, Cells, Cultured (PMID 33571619, 34219507)
- Acetaminophen affects glutathione metabolic process, in Liver, Cell Line, Transformed (PMID 34390818)
- [Acetaminophen affects glutathione metabolic process] results in decreased abundance of [Glutathione co-treated with Glutathione Disulfide], in Liver (PMID 29739258)
- [Acetaminophen affects glutathione metabolic process] which results in decreased abundance of and results in decreased secretion of Glutathione, in Hepatocytes, Cells, Cultured (PMID 34219507)
- [Acetaminophen affects glutathione metabolic process] which results in decreased abundance of Glutathione, in Liver (PMID 27161652, 27866976, 28687253)
- [Acetaminophen affects glutathione metabolic process] which results in decreased abundance of Glutathione, in Hepatocytes, Cells, Cultured (PMID 33571619)
- [Acetaminophen affects glutathione metabolic process] which results in decreased abundance of Glutathione, in Liver, Cell Line, Transformed (PMID 34390818)
- [Acetaminophen affects glutathione metabolic process] which results in increased abundance of Glutathione Disulfide, in Liver (PMID 27002509, 28687253, 32677766)
- Acetaminophen results in increased glutathione metabolic process, in Liver (PMID 25956474, 26265018, 29697884)
- Acetaminophen results in increased glutathione metabolic process, in Hepatocytes (PMID 33290831)
- Acetaminophen results in increased glutathione metabolic process, in Hepatocytes, Cell Line, Tumor (PMID 34401974)
- [Acetaminophen results in increased glutathione metabolic process] which results in decreased abundance of Glutathione, in Liver (PMID 25956474, 26265018, 29697884)
- [Acetaminophen results in increased glutathione metabolic process] which results in decreased abundance of Glutathione, in Hepatocytes (PMID 33290831)
- [Acetaminophen results in increased glutathione metabolic process] which results in decreased abundance of Glutathione, in Hepatocytes, Cell Line, Tumor (PMID 34401974)
- Acetylcarnitine inhibits the reaction [Acetaminophen results in increased glutathione metabolic process], in Liver (PMID 26265018)
- Acetylcarnitine inhibits the reaction [[Acetaminophen results in increased glutathione metabolic process] which results in decreased abundance of Glutathione], in Liver (PMID 26265018)
- Acetylcysteine affects the reaction [Acetaminophen affects glutathione metabolic process], in Liver (PMID 37598316)
- Acetylcysteine inhibits the reaction [[Acetaminophen affects glutathione metabolic process] which results in decreased abundance of Glutathione], in Liver (PMID 37458150)
- Betaine inhibits the reaction [[Acetaminophen affects glutathione metabolic process] which results in decreased abundance of Glutathione], in Liver (PMID 32081044)
- Biflavonoids inhibits the reaction [Acetaminophen affects glutathione metabolic process], in Liver (PMID 27161652)
- Biflavonoids inhibits the reaction [[Acetaminophen affects glutathione metabolic process] which results in decreased abundance of Glutathione], in Liver (PMID 27161652)
- CAT protein affects the reaction [[Acetaminophen affects glutathione metabolic process] which results in decreased abundance of Glutathione], in Liver (PMID 34390818)
- CAT protein affects the reaction [[Acetaminophen affects glutathione metabolic process] which results in decreased abundance of Glutathione], in Liver, Cell Line, Transformed (PMID 34390818)
- Clodronic Acid inhibits the reaction [[Acetaminophen affects glutathione metabolic process] which results in decreased abundance of Glutathione], in Liver (PMID 38825056)
- Deferoxamine affects the reaction [AADAC protein affects the reaction [[Acetaminophen affects glutathione metabolic process] which results in decreased abundance of Glutathione]], in Liver (PMID 39367970)
- Deferoxamine affects the reaction [AADAC protein affects the reaction [[Acetaminophen affects glutathione metabolic process] which results in increased abundance of Glutathione Disulfide]], in Liver (PMID 39367970)
- Deferoxamine inhibits the reaction [[Acetaminophen affects glutathione metabolic process] which results in decreased abundance of Glutathione], in Liver (PMID 39367970)
